Subunit: SARAF
Organism: Homo sapiens

Complexes listed under this subunit:
1. SARAF x2 [PDB; PDB:6o2w, PDB:6o2v, PDB:6o2u]